Organism: Clostridium perfringens (strain ATCC 13124 / DSM 756 / JCM 1290 / NCIMB 6125 / NCTC 8237 / Type A)

Sub-pathway: (S)-dihydroorotate from bicarbonate
Step 1 of 3: Carbamoyl phosphate synthase large chain, gene carB (CPF_2897), UniProt Q0TM79, EC 6.3.4.16, 6.3.5.5
  hydrogencarbonate + L-glutamine + 2 ATP + H2O = carbamoyl phosphate + L-glutamate + 2 ADP + phosphate + 2 H(+) [RHEA:18633]
  hydrogencarbonate + NH4(+) + 2 ATP = carbamoyl phosphate + 2 ADP + phosphate + 2 H(+) [RHEA:18029]
  Cofactors: Mg(2+), Mn(2+)
  Evidence for the pathway: by sequence model
Step 2 of 3: Aspartate carbamoyltransferase catalytic subunit, gene pyrB (CPF_1387), UniProt Q0TRA8, EC 2.1.3.2
  carbamoyl phosphate + L-aspartate = N-carbamoyl-L-aspartate + phosphate + H(+) [RHEA:20013]
  Evidence for the pathway: by sequence model

Sub-pathway: UMP from orotate
Step 1 of 2: Orotate phosphoribosyltransferase, gene pyrE (CPF_1381), UniProt Q0TRB3, EC 2.4.2.10
  orotidine 5'-phosphate + diphosphate = orotate + 5-phospho-alpha-D-ribose 1-diphosphate [RHEA:10380]
  Cofactors: Mg(2+)
  Evidence for the pathway: by sequence model
Step 2 of 2: Orotidine 5'-phosphate decarboxylase, gene pyrF (CPF_1384), UniProt Q0TRB0, EC 4.1.1.23
  orotidine 5'-phosphate + H(+) = UMP + CO2 [RHEA:11596]
  Evidence for the pathway: by sequence model

Pathway: UMP biosynthesis via de novo pathway (pyrimidine metabolism) in Clostridium perfringens (strain ATCC 13124 / DSM 756 / JCM 1290 / NCIMB 6125 / NCTC 8237 / Type A).
